Caption: Biochemistry of flavonoids with their various subgroups: Phosphoenolpyruvate and erythrose-4-phosphate are converted to chorismate via the shikimate pathway in seven metabolic stages. Chorismate is the common precursor of three aromatic amino acids viz., tryptophan, tyrosine, and phenylalanine. The enzyme phenyl ammonium lyase (PAL) induces the synthesis of cinnamic acid from phenylalanine, and cinnamate is converted to p-Coumaric acid by the activity of cinnamate 4-hydroxylate. Another enzyme 4-coumaroyl CoA ligase converts p-Coumaric acid into 4-coumaroyl CoA and 3-malonyl CoA, which are responsible for synthesizing chalcones by chalcone synthase activity. Eriodictyol chalcone and naringenin chalcone are the two classes of chalcones. The flavanones are synthesized from chalcones by the activity of chalcone isomerase. There are different subgroups of flavonoids, shown in this diagrammatic representation. Fisetin, kaempferol, myricetin, and quercetin are the types of flavonols. Hesperitin, naringin, and naringenin are the types of flavanones. Some types of isoflavonoids are daidzein, glycitein, and genistein. Flavanols are produced from flavanones by dihydroflavonol reductase activity, and some examples of flavanols are catechin, epicatechin, and epigallocatechin. The enzyme flavone synthase is responsible for the production of flavones from flavanones. Apigenin, chrysin, luteolin, and rutin are some types of flavones. The two other flavonoid subgroups—isoflavones and dihydroflavonols—are synthesized by the activity of isoflavonoid synthase and flavanone 3-hydroxylase, respectively. Dihydroflavonol reductase converts dihydroflavonols into leucoanthocyanidins, which are converted into anthocyanidins by the anthocyanidin synthase enzyme. Cyanidin, delphinidin, and pelargonidin are some types of anthocyanidins.
Paper: Diverse Physiological Roles of Flavonoids in Plant Environmental Stress Responses and Tolerance. Aida Shomali, et al. Plants (Basel). 2022 Nov;11(22):3158. PMC9699315, F1
Pathway figure: Diverse Physiological Roles of Flavonoids in Plant Environmental Stress Responses and Tolerance
